Pathway figure: Simple depiction of signaling pathways for the activation of classical NLRP3 inflammasome (canonical and non-canonical) and alternative inflammasome
Paper: The Molecular Links between Cell Death and Inflammasome. Kwang-Ho Lee, et al. Cells. 2019 Sep;8(9):1057. PMC6769855, Figure 1
Possible Homo sapiens genes, matched automatically to the figure's text: TLR4, NLRP3, RIPK1, FADD, CASP8, CASP1, IL1B

Caption: A simple depiction of signaling pathways for the activation of classical NLRP3 inflammasome (canonical and non-canonical) and alternative inflammasome. Canonical inflammasome activation includes a priming and activation step. The priming step, by pathogen-associated molecular patterns (PAMPs) and cytokines, leads to the expression of inflammasome components, NLRP3, and pro-IL-1β through the NF-κB pathway. The activation step is triggered by damage-associated molecular patterns (DAMPs), such as ATP, crystals, pore-forming toxins, and metabolites, which induce the formation of the NLRP3 inflammasome complex, where caspase-1 is activated. Activated caspase-1 in turn cleaves pro-IL-1β for the production and secretion of active IL-1β. It also cleaves gasdermin D (GSMD), which leads to the formation of membrane pores and triggers pyroptosis. Non-canonical NLRP3-inflammasome is initiated by sensing cytosolic LPS by caspase-11/-4/-5. Then, activated caspase-11/-5/-4 cleaves GSDMD, which leads to pyroptosis. In parallel, the activated caspase-11/-4/-5 activates pannexin-1, leading to ATP release and K+ efflux in order to derive NLRP3 inflammasome activation and IL-1β secretion. In contrast to classical inflammasome activation, alternative inflammasome activation can be triggered by a single signal. LPS stimulation induces the activation of NLRP3 inflammasome via a TLR4-TRIF-RIPK1-FADD-CASP8 signaling axis, independently of the potassium efflux. The alternative inflammasome activation does not induce pyroptosis.
